# PsrA regulon

Organism: Shewanella sp MR-7
Source: RegPrecise 3
Regulator type: Transcription factor
Regulation mode: repressor
Size: 25 genes in 16 operons
Method: comparative genomics reconstruction; positions are relative to the first gene's start codon

Regulated operons:
- SO2935. Sites: TTTCATTCATTTGTTTGAAA at -86 (score 4.5); TTTGAAACATGCGTTTAGCA at -73 (score 4.5). Genes: SO2935 (Shewmr7_1534): oxidoreductase, short-chain dehydrogenase/reductase family.
- echH. Site: AATTAAACATCTGTTTGAAT at -80 (score 6.1). Genes: echH (Shewmr7_0749): enoyl-CoA hydratase/isomerase family protein.
- etfB-etfA. Site: ATGCAAACAGGCGTTTGAGT at -121 (score 5.2). Genes: etfB (Shewmr7_1417): electron transfer flavoprotein, beta subunit; etfA (Shewmr7_1418): electron transfer flavoprotein, alpha subunit.
- sdhC-sdhD-sdhA-sdhB. Site: ATTTAAATAAGCGTTTAAAT at -331 (score 5.7). Genes: sdhC (Shewmr7_1706): succinate dehydrogenase, cytochrome b556 subunit; sdhD (Shewmr7_1707): succinate dehydrogenase subunit D; sdhA (Shewmr7_1708): succinate dehydrogenase, flavoprotein subunit; sdhB (Shewmr7_1709): succinate dehydrogenase, iron-sulfur protein.
- fadI-fadJ. Site: AAACAAACAGGTGTTTAAAA at -167 (score 5.4). Genes: fadI (Shewmr7_1472): fatty oxidation complex, beta subunit; fadJ (Shewmr7_1473): fatty oxidation complex, alpha subunit.
- fadH. Sites: TTTAAATCACTTGTTTAAAA at -31 (score 5); TTTAAAAAGGATGTTTGAAT at -18 (score 5.4). Genes: fadH (Shewmr7_2068): NADP-dependent 2,4-dienoyl-CoA reductase.
- etfD. Site: AATAAAACGCCCGTTTACAA at -74 (score 5.4). Genes: etfD (Shewmr7_3749): electron-transferring-flavoprotein dehydrogenase.
- fadE2. Site: ATTTAAACAATTGTTTGAAA at -156 (score 5.9). Genes: fadE2 (Shewmr7_2223): oxidoreductase, acyl-CoA dehydrogenase family.
- fadB-fadA. Site: AATTAAACAGTCGTTTAAAT at -162 (score 6.1). Genes: fadB (Shewmr7_0016): fatty oxidation complex, alpha subunit; fadA (Shewmr7_0015): fatty oxidation complex, beta subunit.
- fadD2. Site: ATCTAAACACTCGTTTGATT at -62 (score 5.6). Genes: fadD2 (Shewmr7_3139): long-chain-fatty-acid--CoA ligase.
- fadD1. Site: ATTAAAACGCCCGTATGATT at -136 (score 5.5). Genes: fadD1 (Shewmr7_2254): long-chain-fatty-acid--CoA ligase.
- aceB-aceA. Site: AGTTAAACGAGTGTTTAAAT at -507 (score 5.8). Genes: aceB (Shewmr7_2845): malate synthase A; aceA (Shewmr7_2844): isocitrate lyase.
- psrA-fadE1. Site: ATTTAAACGAGTGTTTTAAA at -38 (score 5.9). Genes: psrA (Shewmr7_1925): fatty acid degradation transcriptional regulator, TetR family; fadE1 (Shewmr7_1926): oxidoreductase, acyl-CoA dehydrogenase family.
- acdH. Site: ATTAAAACAACTGTTTAAAT at -41 (score 6.2). Genes: acdH (Shewmr7_2047): acyl-CoA dehydrogenase family protein.
- gltA. Site: ATTTAAACGCTTATTTAAAT at -105 (score 5.7). Genes: gltA (Shewmr7_1705): citrate synthase.
- SO0881-SO0882. Site: ATTAAAACGTGTGTTTAATT at -78 (score 5.9). Genes: SO0881 (Shewmr7_3285): conserved hypothetical protein; SO0882 (Shewmr7_3284): oxidoreductase, GMC family.

Biological process: Fatty acid degradation
Effector: Oleate
Regulator family: TetR
Regulator locus tag: Shewmr7_1925
Regulog: PsrA - Shewanellaceae
